# XylR - Clostridia-1

Organism: Clostridia-1
Source: RegPrecise 3
Regulator type: Transcription factor
Regulation mode: repressor
Genomes: Clostridium beijerincki NCIMB 8052 (15 genes); Clostridium acetobutylicum ATCC 824 (6 genes); Clostridium butyricum 5521 (6 genes)
Most common sites: ACTTATTAAAATACATTTAAAAAGT, AGTTTATAAAGGAAAGTTAAGAATA, CATTATTAAAGGACATTTTAAAAGT, ACTTATCAAACAACATTTAAAAAGT, AATTATTAAAAGATATGTATAAAGA, ACTTTTTAAATTACTTTTTAAAGTT

Regulated gene orthologs, most conserved first:
- xylA-II (novel Xylose isomerase (EC 5.3.1.5)): 3 of 3 genomes (Cbei_4681, CAC2610, CBY_2379)
- CAC2611 (hypothetical protein): 3 of 3 genomes (Cbei_2388, CAC2611, CBY_2380)
- xylB (Xylulose kinase (EC 2.7.1.17)): 3 of 3 genomes (Cbei_2384, CAC2612, CBY_2342)
- xylR (Xylose repressor XylR, ROK family): 3 of 3 genomes (Cbei_2385, CAC3673, CBY_2343)
- xynB (Beta-xylosidase (EC 3.2.1.37)): 2 of 3 genomes (Cbei_4126, CAC3452)
- tal (Transaldolase (EC 2.2.1.2)): 2 of 3 genomes (Cbei_2386, CBY_2344)
- xylF1 (Predicted beta-xyloside ABC transporter, substrate-binding component): 1 of 3 genomes (Cbei_2377)
- Cbei_2378 (Two-component sensor histidine kinase): 1 of 3 genomes (Cbei_2378)
- Cbei_2379 (Two-component response regulator yesN): 1 of 3 genomes (Cbei_2379)
- xylF (Xylose ABC transporter, periplasmic xylose-binding protein XylF): 1 of 3 genomes (Cbei_2380)
- xylG (D-xylose transport ATP-binding protein XylG): 1 of 3 genomes (Cbei_2381)
- xylH (Xylose ABC transporter, permease protein XylH): 1 of 3 genomes (Cbei_2382)
- xylT (D-xylose proton-symporter XylT): 1 of 3 genomes (Cbei_0109)
- xylA (Xylose isomerase (EC 5.3.1.5)): 1 of 3 genomes (Cbei_2383)
- xynT (Xyloside transporter XynT): 1 of 3 genomes (CAC3451)
- tkt (Transketolase (EC 2.2.1.1)): 1 of 3 genomes (CBY_2345)

Biological process: Xylose utilization
Effector: Xylose
Regulator family: ROK
